Organism: Ehrlichia chaffeensis (strain ATCC CRL-10679 / Arkansas)

Member: Cysteine desulfurase IscS, gene iscS (ECH_0629), UniProt Q2GGJ4, EC 2.8.1.7
  (sulfur carrier)-H + L-cysteine = (sulfur carrier)-SH + L-alanine [RHEA:43892]
  Cofactors: pyridoxal 5'-phosphate
  Location: Cytoplasm
  Function: Master enzyme that delivers sulfur to a number of partners involved in Fe-S cluster assembly, tRNA modification or cofactor biosynthesis. Catalyzes the removal of elemental sulfur atoms from cysteine to produce alanine. Functions as a sulfur delivery protein for Fe-S cluster synthesis onto IscU, an Fe-S scaffold assembly protein, as well as other S acceptor proteins.
  Evidence for the pathway: by sequence model

Pathway: iron-sulfur cluster biosynthesis (cofactor biosynthesis) in Ehrlichia chaffeensis (strain ATCC CRL-10679 / Arkansas).
